Organism: Homo sapiens
Category: Physiological

Proteins
Guanine nucleotide-binding protein G(olf) subunit alpha (GNAL, P38405); Adenylate cyclase type 3 (ADCY3, O60266); Cyclic nucleotide-gated cation channel beta-1 (CNGB1, Q14028)

Genes in the diagram
CLCA1, OR2J3, GNB1, GNG2

Compounds and other labels in the diagram
Calcium; Chloride ion; Guanosine diphosphate adenosine; Guanosine triphosphate; Sodium; Triphosphate

Summary
Olfaction is the chemosensory process that enables the detection of airborne, volatile compounds at low concentrations. The OR2J3 (Olfactory Receptor 2J3) gene encodes a G-protein-coupled receptor (GPCR) that plays a key role in recognizing specific odorant molecules. OR2J3 is expressed on the cilia of olfactory sensory neurons within the olfactory epithelium of the nasal cavity. When volatile odorant molecules enter the nasal cavity and dissolve in the mucus layer, certain ligands selectively bind to the OR2J3 receptor. This ligand–receptor interaction activates the olfactory G-protein (Golf), which in turn stimulates adenylate cyclase, leading to the synthesis of cyclic AMP (cAMP). The increase in intracellular cAMP opens cyclic nucleotide–gated ion channels, allowing sodium (Na⁺) and calcium (Ca²⁺) ions to enter the neuron. The resulting ionic influx depolarizes the neuronal membrane. If this depolarization reaches threshold, it initiates an action potential that propagates along the olfactory nerve to the olfactory bulb. From there, the signal is transmitted to higher brain regions such as the olfactory cortex, where it contributes to the perception of a distinct odor associated with OR2J3 activation. OR2J3 is known to respond specifically to cis-3-hexen-1-ol, a compound responsible for the characteristic “fresh-cut grass” or “green” odor. Variations in the OR2J3 gene among individuals can influence sensitivity to this smell, illustrating how genetic differences in olfactory receptors contribute to perceptual diversity in human odor detection.

References
PMID 22714804, PMID 11826268, PMID 16269360, PMID 39167717, PMID 27108799, PMID 3095147, PMID 16710414, PMID 10833460, PMID 17974005

Pathway: Olfactory Transduction OR2J3 (SMP0713867)